RACGAP1 (Homo sapiens): relations recorded in Comparative Toxicogenomics Database
Pathway Commons computed the links between genes from records about chemicals. Many just mean that two genes share a chemical or a treatment in the cited papers.

RACGAP1 has its expression controlled by ESR1 [PMID 18310284]; ESR2 [PMID 18310284]; INS [PMID 28628672].
RACGAP1 has its state changed by AQP7 [PMID 11972053, 32406909]; AQP9 [PMID 11972053, 19341753, 32406909]; AS3MT [PMID 28537708, 32406909]; CTSL [PMID 23968587, 32406909]; GSTO1 [PMID 16930657, 32406909]; PNP [PMID 12928150, 19248796, 32406909]; SLCO1B1 [PMID 16479312, 32406909].
RACGAP1 is affected by 17beta-estradiol [PMID 16474171, 16514628, 19167446]; 2,3-dimethoxynaphthalene-1,4-dione [PMID 17547211]; 2-palmitoylglycerol [PMID 37199045]; 3-isobutyl-1-methyl-7H-xanthine [PMID 28628672]; 4,4'-sulfonyldiphenol [PMID 28628672]; 5-azacytidine [PMID 20823114]; AM-251 [PMID 16500647]; Arsenic Trioxide [PMID 17547211]; CGP 52608 [PMID 28238834]; Copper [PMID 20971185]; Dasatinib [PMID 20579391]; Enterolactone [PMID 19167446]; FR900359 [PMID 37730182]; Mercury [PMID 17547211]; N-Nitrosopyrrolidine [PMID 32234424]; Resveratrol [PMID 19167446, 23557933]; acrolein [PMID 32699268]; afimoxifene [PMID 16514628]; aflatoxin B1 [PMID 20106945]; all-trans-retinoic acid [PMID 33167477]; alpha-pinene [PMID 32699268]; aristolochic acid A [PMID 33212167]; arsenite(3-) [PMID 32406909]; azathioprine [PMID 22623647]; benzo[a]pyrene [PMID 15034205, 20064835, 27901495].
RACGAP1 is affected by benzo[a]pyrene diol epoxide I [PMID 20382639]; bicalutamide [PMID 15638997]; bis(2-chloroethyl) sulfide [PMID 25102026]; bisphenol A [PMID 16474171, 25181051, 26982218, 29275510, 30816183, 32528016]; cadmium atom [PMID 21120746, 24376830]; caffeine [PMID 35688186]; calcitriol [PMID 21592394]; cisplatin [PMID 21858171]; copper(II) oxide [PMID 22077320]; copper(II) sulfate [PMID 19549813]; coumarin [PMID 35688186]; coumestrol [PMID 18310284, 19167446]; cyclosporin A [PMID 20106945, 21632981, 25562108, 27989131]; dexamethasone [PMID 28628672]; diallyl trisulfide [PMID 34995734]; doxorubicin [PMID 29803840, 30031762]; fulvestrant [PMID 16514628]; gallic acid [PMID 34408198]; genistein [PMID 16474171]; geraniol [PMID 27683099]; hexadecanoic acid [PMID 28073184]; indometacin [PMID 28628672]; isoflavones [PMID 17374662]; ivermectin [PMID 32959892]; leflunomide [PMID 28988120].
RACGAP1 is affected by lucanthone [PMID 21148553]; nickel dichloride [PMID 17547211]; ozone [PMID 32699268]; palbociclib [PMID 22869556]; paracetamol [PMID 22230336]; piroxicam [PMID 21858171]; polychlorobiphenyl [PMID 16474171]; progesterone [PMID 21795739]; raloxifene hydrochloride [PMID 16514628]; simvastatin [PMID 17428261]; sodium arsenite [PMID 29301061]; sunitinib [PMID 31533062]; testosterone [PMID 21592394]; urethane [PMID 28818685]; valproic acid [PMID 25979313, 29154799]; volatile organic compound [PMID 32699268].
RACGAP1 is in a complex with G3BP1; RORA.